SynGO synapse annotation of Arhgdia
Organism: Rattus norvegicus
Type: Gene Ontology causal activity model
Rationale: Quantitative mass spectrometric analyses (iBAQ) of purified synaptosomes indicate the presence of ARHGDIA in synaptic terminals. 10/10/2017 Pim - Listed as rho GDI 1 in Table S2 15/10/2017 Frank - should be "rho GDI 1" from Table S2, which is "ARHGDIA, Rattus norvegicus, Swiss-Prot, Rho GDP-dissociation inhibitor 1 (Rho GDI 1) (Rho-GDI alpha)". Experimental description: From main text "To quantify the organization of synaptic vesicle recycling, we first purified synaptic boutons (synaptosomes) from the cellular layers of the cortex and cerebellum of adult rats, using a modified version of a classical brain fractionation protocol.

Annotated activities:
1. activity of Arhgdia [cell fractionation, mass spectrometry: PMID 24876496]
   occurs in: synapse (part of cerebral hemisphere) [PMID 24876496]

Gene products: Arhgdia